Reaction: (S)-reticuline (MNXM1059) + S-adenosyl-L-methionine (MNXM1363767) = S-adenosyl-L-homocysteine (MNXM1102167) + (S)-tembetarine (MNXM163070) + H(+) (MNXM1)
Mass and charge balanced.
Compounds:
- (S)-reticuline (MNXM1059; chebi:57873), C19H24NO4, charge 1, SMILES COC1=CC2=C(C=C1O)[C@H](CC1=CC(O)=C(OC)C=C1)[NH+](C)CC2
- S-adenosyl-L-methionine (MNXM1363767; chebi:59789), C15H23N6O5S, charge 1, SMILES C[S+](CC[C@H]([NH3+])C(=O)[O-])C[C@H]1O[C@@H](N2C=NC3=C2N=CN=C3N)[C@H](O)[C@@H]1O
- S-adenosyl-L-homocysteine (MNXM1102167; chebi:57856), C14H20N6O5S, charge 0, SMILES NC1=NC=NC2=C1N=CN2[C@@H]1O[C@H](CSCC[C@H]([NH3+])C(=O)[O-])[C@@H](O)[C@H]1O
- (S)-tembetarine (MNXM163070; chebi:134199), C20H26NO4, charge 1, SMILES COC1=CC2=C(C=C1O)[C@H](CC1=CC(O)=C(OC)C=C1)[N+](C)(C)CC2
- H(+) (MNXM1; mnx:PROTON), H, charge 1, SMILES [H+]

The same reaction in each source database:
- KEGG: S-Adenosyl-L-methionine + (S)-Reticuline <=> S-Adenosyl-L-homocysteine + (S)-Tembetarine
- MetaCyc: S-adenosyl-L-methionine + (S)-reticuline => S-adenosyl-L-homocysteine + (S)-tembetarine + H+
- Rhea: (S)-reticuline + S-adenosyl-L-methionine = (S)-tembetarine + S-adenosyl-L-homocysteine + H(+)
- ModelSEED: S-Adenosyl-L-methionine + (+)-Reticuline = S-Adenosyl-homocysteine + H+ + (1S)-1-(3-hydroxy-4-methoxybenzyl)-6-methoxy-2,2-dimethyl-1,2,3,4-tetrahydroisoquinolin-7-ol

Names: S-adenosyl-L-methionine:(S)-reticuline N-methyltransferase; reticuline N-methyltransferase
EC numbers: 2.1.1.337 (reticuline N-methyltransferase)
Source identifiers: KEGG R11595, MetaCyc RXN-18426, Rhea 51520, ModelSEED rxn45957
MetaNetX MNXR169700
